Candidate Homo sapiens genes, from OCR of the figure and alias matching: TNF, TAB1, TAB2, TAB3, MAP3K7, NR2C2, MAP2K7, PRKCH, MAPK8, MAPK9, MAPK10, PRRT2, PRKCA, PRKCB, PRKCD, PRKCE, PRKCG, PRKCI, PRKCQ, PRKCZ, PRKD3, JUN, FOS, FOSB, JUNB, JUND

Caption: Schematic representation of the possible pathway via which PKC-ι regulates MAPK/JNK pathway proteins in breast cancer. The inhibition of PKC-ι leads to c-Jun degradation or reduced expression, which decreases the AP-1 activity. Decrease in AP-1 activity reduces the levels of TNF-α, TAK-1, MKK7 and JNK. Decrease in the levels of JNK activity further decreases c-Jun expression, thereby reinforcing the oncogenic positive feedback loop. All these proteins play an oncogenic role in breast cancer proliferation and survival; therefore, reducing the levels of these proteins will lead to decreased proliferation and survival
Paper: PKC-ι Regulates an Oncogenic Positive Feedback Loop Between the MAPK/JNK Signaling Pathway, c-Jun/AP-1 and TNF-α in Breast Cancer. Nuzhat Nowshin Oishee, et al. Int J Mol Sci. 2025 Aug;26(15). PMC12347049, F10
Pathway figure: Possible pathway via which PKC-ι regulates MAPK/JNK pathway proteins in breast cancer
